A KEGG ortholog group

## Pathways
Two-component system (map02020)
Quorum sensing (map02024)

## Functional classification
KEGG Orthology (KO) > Brite Hierarchies > Protein families: genetic information processing > Transcription factors
Transcription factors > Prokaryotic type > Helix-turn-helix > LuxR family

This ortholog is LuxR family transcriptional regulator, quorum-sensing system regulator SolR.
KEGG ortholog K19666
Symbol: solR, cepR, tofR

## Cross-references
COG: COG2771

## References
Flavier AB et al. Hierarchical autoinduction in Ralstonia solanacearum: control of acyl-homoserine lactone production by a novel autoregulatory system responsive to 3-hydroxypalmitic acid methyl ester. J Bacteriol 179:7089-97 (1997) PMID:9371457
Genin S and Denny TP. Pathogenomics of the Ralstonia solanacearum species complex. Annu Rev Phytopathol 50:67-89 (2012) doi:10.1146/annurev-phyto-081211-173000
